Causal activity model. Organism: Xenopus laevis, Xenopus tropicalis.

1. activity of cd44.L [PMID 33892293]
   is causally upstream of or within mesenchymal stem cell proliferation [PMID 33892293]

2. activity of alcam.L [PMID 33892293]
   is causally upstream of or within mesenchymal stem cell differentiation [PMID 33892293]

3. activity of thy1 [PMID 33892293]
   is causally upstream of or within mesenchymal stem cell differentiation [PMID 33892293]

4. activity of nt5e.L [PMID 33892293]
   is causally upstream of or within mesenchymal stem cell differentiation [PMID 33892293]

Gene products: alcam.L, cd44.L, nt5e.L, thy1

Model: XB-ART-58033:Isolation and characterization of bone marrow-derived mesenchymal stem cells in Xenopus laevis.PMID:33892293